Organism: Saccharomyces cerevisiae S288C
EC: 6.3.5.7
Location: Mitochondrion
General function: Involved in carbon-nitrogen ligase activity, with glutamine as amido-N-donor
Specific function: Furnishes a means for formation of correctly charged Gln-tRNA(Gln) through the transamidation of misacylated Glu- tRNA(Gln) in the mitochondria. The reaction takes place in the presence of glutamine and ATP through an activated gamma-phospho- Glu-tRNA(Gln)

Metabolites
L-Glutamine; Adenosine triphosphate; L-Glutamic acid; phosphate; ADP

Gene Ontology
Function: catalytic activity; ligase activity; ligase activity, forming carbon-nitrogen bonds; carbon-nitrogen ligase activity, with glutamine as amido-N-donor
Process: metabolic process; biosynthetic process; macromolecule biosynthetic process; cellular macromolecule biosynthetic process; translation

References
PMID 8082172, PMID 7502586, PMID 7813418, PMID 14562106, PMID 14576278, PMID 19417106

Protein: Glutamyl-tRNA(Gln) amidotransferase subunit B, mitochondrial (PET112, YBL080C, UniProt P33893); also called Glu-ADT subunit B, Cytochrome oxidase assembly factor PET112